MNXR165949: 3,4-dihydroxy-2-butanone-4-phosphate synthase

Reaction: D-ribulose 5-phosphate = H(+) + (2S)-2-hydroxy-3-oxobutyl phosphate + formate
Mass and charge balanced.
Compounds:
- D-ribulose 5-phosphate (MNXM145; chebi:58121), C5H9O8P, charge -2, SMILES O=C(CO)[C@H](O)[C@H](O)COP(=O)([O-])[O-]
- H(+) (MNXM1; mnx:PROTON), H, charge 1, SMILES [H+]
- (2S)-2-hydroxy-3-oxobutyl phosphate (MNXM2887; chebi:58830), C4H7O6P, charge -2, SMILES CC(=O)[C@@H](O)COP(=O)([O-])[O-]
- formate (MNXM39; chebi:15740), CHO2, charge -1, SMILES [H]C(=O)[O-]
EC numbers: 4.1.99.12 (3,4-dihydroxy-2-butanone-4-phosphate synthase)

The same reaction in each source database:
- Rhea 18457: D-ribulose 5-phosphate = (2S)-2-hydroxy-3-oxobutyl phosphate + formate + H(+)
